MNXR97723: Alpha-1,2-glucosyltransferase (g3m8masn)

Reaction: Dolichyl beta-D-glucosyl phosphate (MNXM1375) + (alpha-D-glucosyl)2-(alpha-D-mannosyl)8-beta-D-mannosyldiacetylchitobiosyldiphosphodolichol (MNXM31415) = (alpha-D-Glucosyl)3-(alpha-D-mannosyl)8-beta-D-mannosyl-diacetylchitobiosyldiphosphodolichol (MNXM163974) + Dolichol phosphate (MNXM51499)
Not balanced or not checked.

The same reaction in each source database:
- BiGG DOLPGT3_c (Alpha-1,2-glucosyltransferase (g3m8masn)): H+ + Dolichol phosphate C15H27O4P + (alpha-D-Glucosyl)3-(alpha-D-mannosyl)8-beta-D-mannosyl-diacetylchitobiosyldiphosphodolichol = Dolichyl beta-D-glucosyl phosphate + (alpha-D-Glucosyl)2-(alpha-D-mannosyl)8-beta-D-mannosyl-diacetylchitobiosyldiphosphodolichol
- BiGG DOLPGT3er (Dolichyl-phosphate-glucose-glycolipid alpha-glucosyltransferase (CHO)): Dolichol phosphate C15H27O4P + H+ + (alpha-D-Glucosyl)3-(alpha-D-mannosyl)8-beta-D-mannosyl-diacetylchitobiosyldiphosphodolichol = Dolichyl beta-D-glucosyl phosphate + (alpha-D-Glucosyl)2-(alpha-D-mannosyl)8-beta-D-mannosyl-diacetylchitobiosyldiphosphodolichol
